Type: protein
Organism: Homo sapiens

Curated causal relations that act on it:
- FOXN4 (Forkhead box protein N4) increases the expression of [this protein] by transcriptional regulation (indirect).
  Evidence (PMID 17075007; Mus musculus, retina): We conclude that Foxn4 functions upstream of [this protein] to activate its expression, thereby regulating the generation of amacrine and horizontal cells during retinogenesis.

Regulated entity: PTF1A
Identifier: Q7RTS3
Protein name: Pancreas transcription factor 1 subunit alpha